Organism: Burkholderia vietnamiensis G4
Source: RegPrecise 3
Regulator type: Transcription factor
Regulation mode: activator
Size: 1 genes in 1 operons
Method: comparative genomics reconstruction; positions are relative to the first gene's start codon

Regulated operons:
- cadA. Site: ACCTTGTAGTGGCTTCAGGGT at -517 (score 6.1). Genes: cadA (Bcep1808_0131): Lead, cadmium, zinc and mercury transporting ATPase (EC 3.6.3.3).

Regulon: CadR-PbrR regulon
Biological process: Lead resistance; Cadmium resistance
Effector: Lead ion, (Pb2+); Cadmium, ion (Cd2+)
Regulator family: MerR
Regulator locus tag: Bcep1808_0130
Regulog: CadR-PbrR - Burkholderia
